stage III sporulation protein AC
KEGG ortholog K06392
Symbol: spoIIIAC

[Functional classification]
KEGG Orthology (KO) > Not Included in Pathway or Brite > Unclassified: signaling and cellular processes > Cell growth

[Genes in model organisms]
Bacillus subtilis subsp. subtilis 168: spoIIIAC
